Reaction: H+ + NADPH + 2-Hydroxycyclohexan-1-one <-> NADP+ + 1-Oxa-2-oxo-3-hydroxycycloheptane (SABIO-RK)